OSTCP2 (Homo sapiens): relations recorded in Comparative Toxicogenomics Database

OSTCP2 is affected by chloropicrin [PMID 26352163, 28476498]; tunicamycin [PMID 29453283].